Curated chemical-gene interactions, Comparative Toxicogenomics Database
Organism: Homo sapiens

Effects on cell and tissue processes:
- the compound affects the reaction [IL2 protein results in increased cell population proliferation], in Jurkat Cells (PMID 22039836)
- the compound affects the reaction [Tetradecanoylphorbol Acetate results in increased cell population proliferation], in Jurkat Cells (PMID 22039836)
- the compound inhibits the reaction [KITLG protein results in increased cell population proliferation], in Blood, Cell Line, Tumor (PMID 22039836)
- the compound inhibits the reaction [NGF protein results in increased cell population proliferation], in Bone Marrow, Cell Line, Tumor (PMID 22039836)

Compound: 4-cyano-N-(2-(1-cyclohexen-1-yl)-4-(1-((dimethylamino)acetyl)-4-piperidinyl)phenyl)-1H-imidazole-2-carboxamide (MeSH C549569)
